The TMEM31 (TMEM31) Family (TC 9.B.356)

Transporter Classification Database family. Class 9: Incompletely Characterized Transport Systems; subclass 9.B: Putative transport proteins.

The TMEM31 (TMEM31) Family Multiepitope cancer vaccines may be the future for melanoma treatment. Highly immunogenic regions of transmembrane protein 31 (TMEM31) were selected according to cytotoxic T lymphocytes' (CTL) epitopes and major histocompatibility complex (MHC) binding affinity through in silico analyses. The 32-62, 77-105, and 125-165 residues of the TMEM31 were selected as the immunodominant fragments. They were linked together by RVRR and HEYGAEALERAG motifs to improve epitope separation and presentation. To activate helper T lymphocytes (HTL), the Pan HLA DR-binding epitope (PADRE) peptide sequence and tetanus toxin fragment C (TTFrC) were incorporated into the final construct (Safavi et al. 2019). Also, the Beta-defensin conserved domain was utilized in the final construct as a novel adjuvant for Toll-like receptor 4/myeloid differentiation factor (TLR4-MD) activation. The CTL epitopes, cleavage sites, post-translational modifications, TAP transport efficiency, and B cells epitopes were predicted for the peptide vaccine. The final construct contained multiple CTL and B cell epitopes. In addition, it showed 93.55% and 99.13% population coverage in the world for HLA I and HLA II, respectively.